Thapsigargin (part 1 of 2)
Mus musculus, Comparative Toxicogenomics Database, MeSH D019284

Thapsigargin results in increased expression of protein:
- Aars1, Acly, Aco2, Afap1, Afdn, Akap8l, Aldh18a1, Ankrd17, Ap3b1, Aqr, Arid4a, Arid4b, Asph, Atad2, Atf5, Atp8a1, Atrx, Baz1a, Baz1b, Bclaf1, Blm, Bms1, Cdc5l, Cdca2, Cdk5rap2, Cep290, Cgnl1, Chd4, Ckap5, Cltc, Col11a1, Col5a2, Cpsf1, Crybg3, Ctr9, Cyfip1, Ddb1, Ddr2, Dennd4c, Dhx36, Dhx9, Diaph2, Diaph3, Dlgap5, Dnmt1, Dock7, Edc4, Egfr, Eif3a, Eif5b, Ep400, Eprs1, Esf1, Exoc4, Fam120c, Fam193a, Filip1l, Flii, Ganab, Gemin5, Glg1, Gpd2, Hadha, Hcfc1, Hdac6, Hectd1, Helb, Hk1, Hltf, Hook3, Hsph1, Ibtk, Incenp, Ints4, Ints6, Ipo5, Iqgap1, Jak1, Kif11, Ktn1, Lamb1, Larp4, Lrch2, Lrpprc, Lrrcc1, Ltbp1, Ltn1, Map4, Med12, Med23, Mical1, Mpdz, Msln, Mthfd1, Mybbp1a, Myo1b, Myof, Mysm1, Nbea, Ncapg, Nemf, Nfkb2, Npc1, Npepps, Nup107, Nup133, Nup155, Nup160, Nup98, Pcm1, Pdpr, Pds5b, Peg3, Pgap1, Phip, Pi4ka, Plcd3, Pogz, Polr2a, Polr3a, Pop1, Ppp1r12a, Prkca, Prpf3, Prpf8, Ptprd, Qars1, Rab3gap2, Rad50, Rbm25, Rbm28, Rbm39, Rbm5, Rrbp1, Rsf1, Safb, Sec23ip, Senp7, Setdb1, Sf3b1, Sfmbt2, Slc4a7, Slk, Smarca4, Smc3, Smc4, Smc5, Smg6, Snd1, Son (PMID 24648495)
- Spg11, Sptan1, Sptbn1, Stat3, Taf1, Tanc2, Tcerg1, Tjp1, Top2a, Tpp2, Trip12, Trp53bp2, Ttc17, Ttc21b, Uba6, Ube2o, Ubr1, Ubr2, Ubr3, Uhrf1, Usp33, Usp9x, Uvssa, Vars1, Vcl, Vps16, Wdr19, Wdr7, Xpo5, Yeats2, Ylpm1, Zfp318, Zfr (PMID 24648495)
- Atf4, EIF4BP1, Xbp1 (PMID 20589738)
- Atf6, Casp3 (PMID 23576437)
- Bax, Ncf1 (PMID 39477182)
- Ddit3, Hspa5 (PMID 17475668)
- Ero1a (PMID 35964836)
- Hsp90b1 (PMID 20493918)
- Ppp1r15a (PMID 12606582)
- Ptgs2 (PMID 9013627)
- Sirt7 (PMID 24210820)
- Srxn1 (PMID 27358234)

Thapsigargin results in decreased expression of protein:
- Adi1, Akirin1, Aktip, Angptl2, Ap2m1, Asb5, Atg10, Bcas2, Bckdk, Blnk, Bmp2k, Bnip3, Cacna2d1, Casp6, Ccnq, Cdipt, Cdk7, Ces5a, Cetn2, Chchd6, Chchd7, Chid1, Cln8, Colec12, Cops7a, Cotl1, Creg1, Creld2, Cyb561d2, Dse, Dut, Dym, Eef1akmt1, Efr3a, Eif4e, Emc4, Entpd5, Ethe1, Ext2, Eya1, F2rl1, Fam107b, Sir2l1, Fam120a, Fam234a, Fkbp3, Fundc2, Gas1, Ggct, Glo1, Glrx3, Gprc5b, H1f2, H1f4, H4c17, Hgsnat, Hikeshi, Hmbs, Htatip2, Ifitm2, Igfbp4, Isoc1, Itgb5, Jkamp, Jmjd4, Jpt1, Kat2a, Kctd20, Kctd3, Kif24, Klc1, Ly6e, Lypla1, Map2k4, Mapkap1, Med29, Med31, Mitd1, Mlec, Mlf1, Mlx, Mplkip, Mpzl1, Mrpl13, Mrpl41, Mthfsl, Mtmr14, Mtmr6, Mvb12a, Myl12b, Ndufb10, Ndufs8, Nhsl3, Nmrk1, Nubp1, Nudt16l1, Nudt21, Oaf, Orc2, P3h4, Paip1, Papola, Pcbp3, Pcolce2, Pex2, Pgls, Pgrmc1, Plbd2, Plekho2, Pofut2, Polb, Polr3e, Ppm1a, Ppp3cb, Prdx1, Prdx6, Prelid2, Prkrip1, Prss23, Psmd9, Psmg2, Ptk2, Ptpra, Ptprk, Pttg1, Rab32, Rab38, Rab3ip, Rab5c, Rabac1, Rad17, Rad23a, Rad23b, Reps1, Retreg3, Rfc2, Rfc5, Rgl1, Rhobtb3, Rhod, Ripk2, Rnase4, Rnaseh2c, Rnf13, Rnf181, Rnpc3, Rpia, Sap18, Sar1b, Sbf1 (PMID 24648495)
- Scap, Scara3, Sclt1, Sf3b6, Sgcb, Sgk3, Slc25a14, Slc25a16, Slc35f5, Smad7, Smn1, Snx12, Stim2, Stmn1-rs2, Stx8, Surf4, Taf6, Tapbp, Tatdn2, Tbc1d7, Tcf3, Tdrkh, Timm17b, Tm2d3, Tm7sf3, Tmbim4, Tor2a, Triqk, Ubl4a, Unc50, Utp23, Vapb, Wipi1, Znrd2, Zzz3 (PMID 24648495)
- Gpx4, Ppargc1a, Slc7a11, Ucp2 (PMID 39477182)
- Bcl2, Bcl2l1 (PMID 30841431)
- P4hb (PMID 36983052)
- Timm17a (PMID 24315374)
- Traf2 (PMID 18799549)

Thapsigargin results in increased expression of mRNA:
- Atf6, Itpr1, Itpr2, Mfn2, Pacs2 (PMID 28223344)
- Ccl2, Cxcl1, Egr1, Junb, Zfp36 (PMID 8764118)
- Hspa9, Hspd1, Lonp1 (PMID 28942281)
- Nqo1, Sod1, Sod2 (PMID 32578922)
- Atf4, Atf5 (PMID 24648495)
- Bbc3, Pmaip1 (PMID 16018998)
- Mt1, Mt2 (PMID 15019097)
- Cyp2a5 (PMID 35341795)
- Ddit3 (PMID 16330322)
- EIF4BP1 (PMID 20589738)
- Fgf21 (PMID 27226639)
- Hspa5 (PMID 14610226)
- Ppp1r15a (PMID 29109149)
- Ptgs2 (PMID 9013627)
- Sirt7 (PMID 24210820)
- Tgfb1 (PMID 25324550)
- Txnip (PMID 34588186)
- Xbp1 (PMID 22509299)

Thapsigargin results in increased phosphorylation of protein:
- Eif2ak2, Mapk8 (PMID 24150608)
- Eif2ak3, Eif2s1 (PMID 23576437)
- Eif2a (PMID 12606582)
- Ern1 (PMID 20493918)

Thapsigargin affects the localization of mRNA:
- Ago3, Brca1, Creb1, Rictor, Xiap (PMID 29576526)

Thapsigargin results in decreased phosphorylation of protein:
- Akt1, Gsk3b (PMID 39477182)
- Eif2s1 (PMID 29109149)
- Jun (PMID 23576437)

Thapsigargin results in increased cleavage of protein:
- Atf6, Parp1 (PMID 20493918)
- Casp3 (PMID 18178165)
- Casp9 (PMID 30841431)

Thapsigargin results in increased activity of protein:
- Casp12, Casp3 (PMID 20493918)
- Casp8, Casp9 (PMID 16018998)

Thapsigargin results in decreased expression of mRNA:
- Cs (PMID 28223344)
- Eif4e (PMID 24648495)

Thapsigargin affects the splicing of mRNA:
- Bcl2l1 (PMID 25762722)

Thapsigargin results in increased expression of protein modified form:
- Casp12 (PMID 30841431)

Thapsigargin results in decreased activity of protein:
- MACON1 (PMID 39477182)

Thapsigargin results in decreased localization of protein:
- Prkcd (PMID 15574884)

Thapsigargin results in increased expression of mRNA alternative form:
- Xbp1 (PMID 32578922)

Thapsigargin results in increased splicing of mRNA:
- Xbp1 (PMID 25324550)

Interactions in context:
- Cycloheximide inhibits the reaction [Thapsigargin affects the localization of AGO3 mRNA] (PMID 29576526)
- Emetine inhibits the reaction [Thapsigargin affects the localization of AGO3 mRNA] (PMID 29576526)
- Thapsigargin inhibits the reaction [Tetrachlorodibenzodioxin results in increased activity of AHR protein] (PMID 15364539)
- AKT1 protein inhibits the reaction [Thapsigargin results in decreased activity of MACON1 protein] (PMID 39477182)
- AKT1 protein inhibits the reaction [Thapsigargin results in decreased expression of BCL2 protein] (PMID 39477182)
- AKT1 protein inhibits the reaction [Thapsigargin results in decreased expression of GPX4 protein] (PMID 39477182)
- AKT1 protein inhibits the reaction [Thapsigargin results in decreased expression of PPARGC1A protein] (PMID 39477182)
- AKT1 protein inhibits the reaction [Thapsigargin results in decreased expression of SLC7A11 protein] (PMID 39477182)
- AKT1 protein inhibits the reaction [Thapsigargin results in decreased expression of UCP2 protein] (PMID 39477182)
- AKT1 protein inhibits the reaction [Thapsigargin results in decreased phosphorylation of GSK3B protein] (PMID 39477182)
- AKT1 protein inhibits the reaction [Thapsigargin results in increased expression of BAX protein] (PMID 39477182)
- AKT1 protein inhibits the reaction [Thapsigargin results in increased expression of NCF1 protein] (PMID 39477182)
- AKT1 protein results in decreased susceptibility to Thapsigargin (PMID 39477182)
- [Thapsigargin co-treated with HRAS protein] results in increased phosphorylation of AKT1 protein (PMID 24898257)
- 2-aminoethoxydiphenyl borate inhibits the reaction [Thapsigargin results in increased expression of ATF4 mRNA] (PMID 32578922)
- 2-aminoethoxydiphenyl borate inhibits the reaction [Thapsigargin results in increased expression of ATF4 protein] (PMID 32578922)
- 7-methyl-5-(1-((3-(trifluoromethyl)phenyl)acetyl)-2,3-dihydro-1H-indol-5-yl)-7H-pyrrolo(2,3-d)pyrimidin-4-amine inhibits the reaction [Thapsigargin results in increased expression of ATF4 protein] (PMID 32578922)
- ATF4 gene mutant form inhibits the reaction [Thapsigargin results in increased expression of IBTK mRNA alternative form] (PMID 24648495)
- Dantrolene inhibits the reaction [Thapsigargin results in increased expression of ATF4 protein] (PMID 32578922)
- Dantrolene promotes the reaction [Thapsigargin results in increased expression of ATF4 mRNA] (PMID 32578922)
- EIF2S1 protein modified form affects the reaction [Thapsigargin results in increased expression of ATF4 mRNA] (PMID 29109149)
- GSK2656157 inhibits the reaction [Thapsigargin results in increased expression of ATF4 protein] (PMID 32578922)
- 1-(1-methanesulfonylpiperidin-4-yl)-3-(4-trifluoromethoxyphenyl)urea inhibits the reaction [Thapsigargin results in increased expression of ATF6 protein] (PMID 23576437)
- Apigenin inhibits the reaction [Thapsigargin results in increased cleavage of ATF6 protein] (PMID 20493918)
- 4-(3-3,4-p-menthadien-(1,8)-yl)olivetol inhibits the reaction [Thapsigargin results in decreased expression of BCL2 protein] (PMID 30841431)
- O-1602 compound inhibits the reaction [Thapsigargin results in decreased expression of BCL2 protein] (PMID 30841431)
- 4-(3-3,4-p-menthadien-(1,8)-yl)olivetol inhibits the reaction [Thapsigargin results in decreased expression of BCL2L1 protein] (PMID 30841431)
- O-1602 compound inhibits the reaction [Thapsigargin results in decreased expression of BCL2L1 protein] (PMID 30841431)
- Cycloheximide inhibits the reaction [Thapsigargin affects the localization of BRCA1 mRNA] (PMID 29576526)
- Emetine inhibits the reaction [Thapsigargin affects the localization of BRCA1 mRNA] (PMID 29576526)
- 4-(3-3,4-p-menthadien-(1,8)-yl)olivetol inhibits the reaction [Thapsigargin results in increased expression of CASP12 protein modified form] (PMID 30841431)
- Apigenin inhibits the reaction [Thapsigargin results in increased activity of CASP12 protein] (PMID 20493918)
- O-1602 compound inhibits the reaction [Thapsigargin results in increased expression of CASP12 protein modified form] (PMID 30841431)
- Thapsigargin promotes the reaction [Arsenic Trioxide results in increased expression of CASP12 protein modified form] (PMID 27638049)
- 1-(1-methanesulfonylpiperidin-4-yl)-3-(4-trifluoromethoxyphenyl)urea inhibits the reaction [Thapsigargin results in increased expression of CASP3 protein] (PMID 23576437)
- 4-(3-3,4-p-menthadien-(1,8)-yl)olivetol inhibits the reaction [Thapsigargin results in increased cleavage of CASP3 protein] (PMID 30841431)
- Apigenin inhibits the reaction [Thapsigargin results in increased activity of CASP3 protein] (PMID 20493918)
- CDN1163 inhibits the reaction [Thapsigargin results in increased cleavage of CASP3 protein] (PMID 36983052)
- HR protein affects the reaction [Thapsigargin results in increased activity of CASP3 protein] (PMID 20886113)
- O-1602 compound inhibits the reaction [Thapsigargin results in increased cleavage of CASP3 protein] (PMID 30841431)
- Thapsigargin promotes the reaction [Arsenic Trioxide results in increased expression of CASP3 protein modified form] (PMID 27638049)
- 4-(3-3,4-p-menthadien-(1,8)-yl)olivetol inhibits the reaction [Thapsigargin results in increased cleavage of CASP9 protein] (PMID 30841431)
- O-1602 compound inhibits the reaction [Thapsigargin results in increased cleavage of CASP9 protein] (PMID 30841431)
- Thapsigargin inhibits the reaction [IL1B protein results in increased expression of CCL2 mRNA] (PMID 18799549)
- Thapsigargin inhibits the reaction [TNF protein results in increased expression of CCL2 mRNA] (PMID 18799549)
- Thapsigargin inhibits the reaction [[Carbachol results in increased activity of CHRM1 protein] which results in increased abundance of Calcium] (PMID 18316702)
- Cycloheximide inhibits the reaction [Thapsigargin affects the localization of CREB1 mRNA] (PMID 29576526)
- Emetine inhibits the reaction [Thapsigargin affects the localization of CREB1 mRNA] (PMID 29576526)
- 2-aminoethoxydiphenyl borate inhibits the reaction [Thapsigargin results in increased expression of DDIT3 mRNA] (PMID 32578922)
- 7-methyl-5-(1-((3-(trifluoromethyl)phenyl)acetyl)-2,3-dihydro-1H-indol-5-yl)-7H-pyrrolo(2,3-d)pyrimidin-4-amine inhibits the reaction [Thapsigargin results in increased expression of DDIT3 protein] (PMID 32578922)
- Acetylcysteine inhibits the reaction [Thapsigargin results in increased expression of DDIT3 protein] (PMID 20493918)
- Apigenin inhibits the reaction [Thapsigargin results in increased expression of DDIT3 protein] (PMID 20493918)
- EIF2S1 protein modified form affects the reaction [Thapsigargin results in increased expression of DDIT3 mRNA] (PMID 29109149)
- EIF2S1 protein modified form affects the reaction [Thapsigargin results in increased expression of DDIT3 protein] (PMID 29109149)
- Glutathione inhibits the reaction [Thapsigargin results in increased expression of DDIT3 protein] (PMID 20493918)
- Luteolin inhibits the reaction [Thapsigargin results in increased expression of DDIT3 protein] (PMID 32407927)
- PTPN1 gene mutant form promotes the reaction [Thapsigargin results in increased expression of DDIT3 mRNA] (PMID 22509299)
- PTPN1 gene mutant form promotes the reaction [Thapsigargin results in increased expression of DDIT3 protein] (PMID 22509299)
- salubrinal inhibits the reaction [Thapsigargin results in increased expression of DDIT3 protein] (PMID 30508555)
- Thapsigargin inhibits the reaction [7,14-dihydroxydocosa-4,8,10,12,16,19-hexaenoic acid inhibits the reaction [Palmitic Acid results in increased expression of DDIT3 protein]] (PMID 29414781)
- Thapsigargin promotes the reaction [Arsenic Trioxide results in increased expression of DDIT3 protein] (PMID 27638049)
- Vaticanol B inhibits the reaction [Thapsigargin results in increased expression of DDIT3 protein] (PMID 17475668)
- [imeglimin co-treated with Glucose] inhibits the reaction [Thapsigargin results in increased phosphorylation of EIF2A protein] (PMID 34588186)
- Thapsigargin promotes the reaction [EIF2AK3 protein results in increased phosphorylation of EIF2A protein] (PMID 17283163)
- imoxin inhibits the reaction [Thapsigargin results in increased phosphorylation of EIF2AK2 protein] (PMID 24150608)
- 1-(1-methanesulfonylpiperidin-4-yl)-3-(4-trifluoromethoxyphenyl)urea inhibits the reaction [Thapsigargin results in increased phosphorylation of EIF2AK3 protein] (PMID 23576437)
- EIF2AK3 gene mutant form inhibits the reaction [Thapsigargin results in increased expression of IBTK mRNA alternative form] (PMID 24648495)
- EIF2AK3 gene mutant form results in increased susceptibility to Thapsigargin (PMID 17283163)
- PTPN1 gene mutant form promotes the reaction [Thapsigargin results in increased activity of and results in increased phosphorylation of EIF2AK3 protein] (PMID 22509299)
- [Thapsigargin co-treated with HRAS protein] results in increased expression of EIF2AK3 protein (PMID 24898257)
- Thapsigargin results in increased activity of and results in increased phosphorylation of EIF2AK3 protein (PMID 22509299)
- 1-(1-methanesulfonylpiperidin-4-yl)-3-(4-trifluoromethoxyphenyl)urea inhibits the reaction [Thapsigargin results in increased phosphorylation of EIF2S1 protein] (PMID 23576437)
- EIF2S1 protein modified form affects the reaction [Thapsigargin results in increased expression of PPP1R15A mRNA] (PMID 29109149)
- EIF2S1 protein modified form affects the reaction [Thapsigargin results in increased expression of PPP1R15A protein] (PMID 29109149)
- EIF2S1 protein mutant form inhibits the reaction [Thapsigargin results in decreased expression of TIMM17A protein] (PMID 24315374)
- EIF2S1 protein mutant form inhibits the reaction [Thapsigargin results in increased expression of IBTK mRNA alternative form] (PMID 24648495)
- EIF2S1 protein mutant form results in decreased susceptibility to Thapsigargin (PMID 24315374)
- PTPN1 gene mutant form promotes the reaction [Thapsigargin results in increased activity of and results in increased phosphorylation of EIF2S1 protein] (PMID 22509299)
- Thapsigargin inhibits the reaction [7,14-dihydroxydocosa-4,8,10,12,16,19-hexaenoic acid inhibits the reaction [Palmitic Acid results in increased phosphorylation of EIF2S1 protein]] (PMID 29414781)
- Thapsigargin results in increased activity of and results in increased phosphorylation of EIF2S1 protein (PMID 22509299)
- 1-(1-methanesulfonylpiperidin-4-yl)-3-(4-trifluoromethoxyphenyl)urea inhibits the reaction [Thapsigargin results in increased phosphorylation of ERN1 protein] (PMID 23576437)
- Apigenin inhibits the reaction [Thapsigargin results in increased phosphorylation of ERN1 protein] (PMID 20493918)
- [Thapsigargin co-treated with HRAS protein] results in increased expression of ERN1 protein (PMID 24898257)
- Thapsigargin inhibits the reaction [7,14-dihydroxydocosa-4,8,10,12,16,19-hexaenoic acid inhibits the reaction [Palmitic Acid results in increased phosphorylation of ERN1 protein]] (PMID 29414781)
- 2-(4-chlorophenoxy)-N-(4-(2-(4-chlorophenoxy)acetamido)cyclohexyl)acetamide inhibits the reaction [Thapsigargin results in increased expression of ERO1A protein] (PMID 35964836)
- indolo(3,2-b)carbazole inhibits the reaction [Thapsigargin results in increased expression of FGF21 mRNA] (PMID 27226639)
- N-(2-(3H-indol-3-yl)ethyl)-9-isopropyl-2-(5-methyl-3-pyridyl)purin-6-amine inhibits the reaction [Tetrachlorodibenzodioxin inhibits the reaction [Thapsigargin results in increased expression of FGF21 mRNA]] (PMID 27226639)
- Tetrachlorodibenzodioxin inhibits the reaction [Thapsigargin results in increased expression of FGF21 mRNA] (PMID 27226639)
- HPCA protein results in decreased susceptibility to Thapsigargin (PMID 15607944)
- HR protein affects the susceptibility to Thapsigargin (PMID 20886113)
- [Thapsigargin co-treated with HRAS protein] results in decreased phosphorylation of MAPK1 protein (PMID 24898257)
- [Thapsigargin co-treated with HRAS protein] results in decreased phosphorylation of MAPK3 protein (PMID 24898257)
- [Thapsigargin co-treated with HRAS protein] results in increased expression of HSPA5 protein (PMID 24898257)
- Apigenin inhibits the reaction [Thapsigargin results in increased expression of HSP90B1 protein] (PMID 20493918)
- Thapsigargin promotes the reaction [Arsenic Trioxide results in increased expression of HSP90B1 protein] (PMID 27638049)
- Acetylcysteine inhibits the reaction [Thapsigargin results in increased expression of HSPA5 protein] (PMID 20493918)
- Apigenin inhibits the reaction [Thapsigargin results in increased expression of HSPA5 protein] (PMID 20493918)
- CDN1163 inhibits the reaction [Thapsigargin results in increased expression of HSPA5 protein] (PMID 36983052)
- Glutathione inhibits the reaction [Thapsigargin results in increased expression of HSPA5 protein] (PMID 20493918)
- PTPN1 gene mutant form promotes the reaction [Thapsigargin results in increased expression of HSPA5 mRNA] (PMID 22509299)
- PTPN1 gene mutant form promotes the reaction [Thapsigargin results in increased expression of HSPA5 protein] (PMID 22509299)
- Thapsigargin promotes the reaction [Arsenic Trioxide results in increased expression of HSPA5 protein] (PMID 27638049)
- Vaticanol B inhibits the reaction [Thapsigargin results in increased expression of HSPA5 protein] (PMID 17475668)
- Thapsigargin inhibits the reaction [bisphenol A results in increased expression of IL4 protein] (PMID 12709020)
- Thapsigargin inhibits the reaction [nonylphenol results in increased expression of IL4 protein] (PMID 12709020)
- 1-(5-Isoquinolinesulfonyl)-2-Methylpiperazine inhibits the reaction [Thapsigargin analog results in increased expression of JUNB mRNA] (PMID 8764118)
- Thapsigargin inhibits the reaction [cypermethrin results in increased phosphorylation of and results in increased activity of MAPK1 protein] (PMID 29149324)
- Thapsigargin inhibits the reaction [cypermethrin results in increased phosphorylation of and results in increased activity of MAPK3 protein] (PMID 29149324)
- imoxin inhibits the reaction [Thapsigargin results in increased phosphorylation of MAPK8 protein] (PMID 24150608)
- 4-methyl-4'-(3,5-bis(trifluoromethyl)-1H-pyrazol-1-yl)-1,2,3-thiadiazole-5-carboxanilide inhibits the reaction [[Thapsigargin co-treated with Calcium] affects the localization of NFATC2 protein] (PMID 24990931)
- [Thapsigargin co-treated with Calcium] affects the localization of NFATC2 protein (PMID 24990931)
- Tacrolimus inhibits the reaction [Thapsigargin affects the localization of and results in increased activity of NFATC3 protein] (PMID 10339586)
- Thapsigargin affects the localization of and results in increased activity of NFATC3 protein (PMID 10339586)
- Thapsigargin inhibits the reaction [TNF protein results in increased degradation of NFKBIB protein] (PMID 18799549)
- 7-methyl-5-(1-((3-(trifluoromethyl)phenyl)acetyl)-2,3-dihydro-1H-indol-5-yl)-7H-pyrrolo(2,3-d)pyrimidin-4-amine inhibits the reaction [Thapsigargin results in increased expression of NQO1 mRNA] (PMID 32578922)
- ORAI1 protein results in increased susceptibility to Thapsigargin (PMID 24990931)
- CDN1163 inhibits the reaction [Thapsigargin results in decreased expression of P4HB protein] (PMID 36983052)
- Apigenin inhibits the reaction [Thapsigargin results in increased cleavage of PARP1 protein] (PMID 20493918)
- PDK1 protein affects the reaction [Thapsigargin affects the abundance of Calcium] (PMID 28887310)
- tubacin inhibits the reaction [PDK1 protein affects the reaction [Thapsigargin affects the abundance of Calcium]] (PMID 28887310)
- PKD1 protein affects the reaction [Thapsigargin affects the abundance of Calcium] (PMID 18679710)
- PKD1 protein affects the susceptibility to Thapsigargin (PMID 18679710)
- PTPN1 gene mutant form promotes the reaction [Thapsigargin results in increased expression of XBP1 mRNA] (PMID 22509299)
- PTPN1 gene mutant form results in increased susceptibility to Thapsigargin (PMID 22509299)
- Thapsigargin inhibits the reaction [cypermethrin results in increased phosphorylation of and results in increased activity of RAF1 protein] (PMID 29149324)
- [Tacrolimus co-treated with Thapsigargin] affects the localization of and results in increased activity of RELA protein (PMID 10339586)
- Cycloheximide inhibits the reaction [Thapsigargin affects the localization of RICTOR mRNA] (PMID 29576526)
- Emetine inhibits the reaction [Thapsigargin affects the localization of RICTOR mRNA] (PMID 29576526)
- XBP1 gene mutant form inhibits the reaction [Thapsigargin results in increased expression of SIRT7 mRNA] (PMID 24210820)
- XBP1 gene mutant form inhibits the reaction [Thapsigargin results in increased expression of SIRT7 protein] (PMID 24210820)
- [1,2-Dihydroxybenzene-3,5-Disulfonic Acid Disodium Salt co-treated with Thapsigargin] results in decreased expression of SOD1 mRNA (PMID 32578922)
- [4-phenylbutyric acid co-treated with Thapsigargin] results in increased expression of SOD1 mRNA (PMID 32578922)
- 7-methyl-5-(1-((3-(trifluoromethyl)phenyl)acetyl)-2,3-dihydro-1H-indol-5-yl)-7H-pyrrolo(2,3-d)pyrimidin-4-amine inhibits the reaction [Thapsigargin results in increased expression of SOD1 mRNA] (PMID 32578922)
- [Acetylcysteine co-treated with Thapsigargin] results in decreased expression of SOD1 mRNA (PMID 32578922)
- 7-methyl-5-(1-((3-(trifluoromethyl)phenyl)acetyl)-2,3-dihydro-1H-indol-5-yl)-7H-pyrrolo(2,3-d)pyrimidin-4-amine inhibits the reaction [Thapsigargin results in increased expression of SOD2 mRNA] (PMID 32578922)
- [Cyclosporine co-treated with Thapsigargin] results in increased expression of TNF protein (PMID 10339586)
- [Tacrolimus co-treated with Thapsigargin] results in increased expression of TNF protein (PMID 10339586)
- [imeglimin co-treated with Glucose] inhibits the reaction [Thapsigargin results in increased expression of TXNIP mRNA] (PMID 34588186)
- 1-(1-methanesulfonylpiperidin-4-yl)-3-(4-trifluoromethoxyphenyl)urea inhibits the reaction [Thapsigargin results in increased expression of XBP1 protein] (PMID 23576437)
- Dantrolene inhibits the reaction [Thapsigargin results in increased expression of XBP1 mRNA alternative form] (PMID 32578922)
- Thapsigargin inhibits the reaction [7,14-dihydroxydocosa-4,8,10,12,16,19-hexaenoic acid inhibits the reaction [Palmitic Acid results in increased expression of XBP1 mRNA alternative form]] (PMID 29414781)
